Proposed hypothetical model depicting the involvement of miR-424/503 cluster in the Activin signalling pathway by targeting SMAD7
MicroRNA-424/503 cluster members regulate bovine granulosa cell proliferation and cell cycle progression by targeting SMAD7 gene through activin signalling pathway. Hari Om Pande, et al. J Ovarian Res. 2018;11:34. PMC5930509, F9

Proposed hypothetical model depicting the involvement of miR-424/503 cluster in the Activin signalling pathway by targeting SMAD7. Increased expression of miR-424/503 cluster suppresses the expression of SMAD7 which eventually increases the phosphorylation of SMAD2/3 and subsequently promotes the granulosa cell proliferation and cell cycle progression. Thus, when granulosa cells are treated with Activin A, the SMAD7 expression is suppressed, but the ACVR2A expression was maintained and leading to enhanced cell proliferation. At the time when the cells reach peak proliferation activity, the miR-424/503 expression was suppressed indicating the presence of negative feed back loop between the expression of miR-424/503 and cell proliferation activity in Activin A treated cells

Candidate Homo sapiens genes, from OCR of the figure and alias matching: SMAD2, SMAD3, SMAD4, SMAD7
